Curated chemical-gene interactions, Comparative Toxicogenomics Database
Organism: Xenopus laevis

Interactions in context:
- the compound inhibits the reaction [Triiodothyronine results in increased expression of THRB mRNA] (PMID 16179385)

Compound: dicyclohexyl phthalate (MeSH C036042)
